The Protochlamydial Outer Membrane Porin (PomS/T) Family (TC 1.B.72)
============================================================

Transporter Classification Database family. Class 1: Channels/Pores; subclass 1.B: β-Barrel Porins. Superfamily: Outer Membrane Pore-forming Protein I (OMPP-I) Superfamily.

The amoeba symbiont, Protochlamydia amoebophila, lacks a homologue of the most abundant outer membrane protein porin of the Chlamydiaceae, the major outer membrane protein MOMP, highlighting a major difference between environmental chlamydiae and their pathogenic counterparts. Aistleitner et al. 2013 identified a novel family of outer membrane proteins encoded in the genome of P. amoebophila by in silico analysis. Two of these Protochlamydial outer membrane proteins, PomS (pc1489) and PomT (pc1077), are highly abundant in outer membrane preparations of this organism. They are toxic when expressed in Escherichia coli. Immunofluorescence analysis using antibodies against heterologously expressed PomT and PomS purified directly from elementary bodies demonstrated that both proteins are in the outer membrane of P. amoebophila. The pomS gene is transcribed, and the encoded protein is present in the outer membrane throughout the complete developmental cycle, suggesting an essential role. Lipid bilayer measurements demonstrated that PomS functions as a porin with anion-selectivity and a pore size similar to that of Chlamydiaceae MOMP. Thus, PomS, possibly in concert with PomT and other members of this porin family n P. amoebophila, is the functional equivalent of MOMP (Aistleitner et al. 2013).